Compound: Alizarin cyanin green
KEGG compound C20337
Also called: C.I. Acid green 25

## Properties
Formula: C28H20N2O8S2. 2Na
Exact mass: 622.0456
Mol weight: 622.5765

## Cross-references
CAS: 4403-90-1
PubChem: 163312075
